a holo-[S-adenosyl-L-methionyl-carrier protein] (cpd49014) in ModelSEED biochemistry

formula C14H26N3O8PR2S, charge 0; SMILES *[NH2+][C@@H](COP(=O)([O-])OCC(C)(C)[C@@H](O)C(=O)NCCC(=O)NCCS)C(*)=O

MetaCyc holo-SAM-Carrier-Proteins

Consumed in:
- (S-adenosyl-L-methionyl)adenylate + a holo-[S-adenosyl-L-methionyl-carrier protein] <=> AMP + H+ + an S-adenosyl-L-methionine-[ S-adenosyl-L-methionyl-carrier protein] (rxn57870)
- ATP + S-Adenosyl-L-methionine + a holo-[S-adenosyl-L-methionyl-carrier protein] <=> PPi + AMP + an S-adenosyl-L-methionine-[ S-adenosyl-L-methionyl-carrier protein] (rxn58282)